Pancreatic lipase-related protein 2 (gene PNLIPRP2, UniProt P17892, HMDBP12108); also called PL-RP2, Cytotoxic T lymphocyte lipase, Galactolipase, Triacylglycerol lipase

Organism: Mus musculus
EC: 3.1.1.26, 3.1.1.3
Specific function: Lipase that primarily hydrolyzes triglycerides and galactosylglycerides (PubMed:21382969, PubMed:9813028). In neonates, may play a major role in pancreatic digestion of dietary fats such as milk fat globules enriched in long-chain triglycerides (PubMed:9813028). Hydrolyzes short- medium- and long-chain fatty acyls in triglycerides without apparent positional specificity (PubMed:21382969). Can completely deacylates triacylglycerols (By similarity). When liver matures and bile salt synthesis increases, it likely functions mainly as a galactolipase and monoacylglycerol lipase. Hydrolyzes monogalactosyldiglycerols (MGDG) and digalactosyldiacylglycerols (DGDG) present in plant-based diet releasing long-chain polyunsaturated fatty acids (By similarity). Hydrolyzes medium- and long-chain fatty acyls in galactolipids (By similarity). May act together with LIPF to hydrolyze partially digested triglycerides (By similarity). Hydrolyzes long-chain monoglycerides with high efficiency (By similarity). In cytotoxic T cells, contributes to perforin-dependent cell lysis, but is unlikely to mediate direct cytotoxicity (PubMed:2302735, PubMed:9813028, PubMed:19451396). Has also low phospholipase activity, but its physiological relevance is not clear (By similarity).
Domains: Lipase (PF00151), PLAT (PF01477)

Reactions:
Triacylglycerol + Water = DG(22:6(4Z,7Z,10Z,13Z,16Z,19Z)/22:6(4Z,7Z,10Z,13Z,16Z,19Z)/0:0) + a carboxylate (experimental data)
1,2-diacyl-3-beta-D-galactosyl-sn-glycerol + Water = Galactosylglycerol + carboxylates (experimental data)
Triacylglycerol + Water = 1,2-Diacyl-sn-glycerol + Fatty acid (experimental data; R02250)
1,2-Diacyl-sn-glycerol + Water = 1-Acylglycerol + Fatty acid (experimental data; R02687)

Associated metabolites:
Diacylglycerol; beta-D-galactosyl

Pathways:
Fat digestion and absorption (map04975); Glycerolipid metabolism (map00561); Pancreatic secretion (map04972); triacylglycerol degradation

Gene Ontology:
Biological process: cellular defense response; galactolipid catabolic process; phospholipid catabolic process; lipid catabolic process; phosphatidylcholine catabolic process; intestinal lipid catabolic process; response to bacterium; triglyceride catabolic process
Cellular component: zymogen granule membrane; extracellular space
Molecular function: triglyceride lipase activity; 1-18:1-2-16:0-monogalactosyldiacylglycerol lipase activity; galactolipase activity; acylglycerol lipase activity; phospholipase activity; lipase activity; calcium ion binding

References:
PMID 15489334, PMID 16141072, PMID 21183079, PMID 19468303, PMID 2302735, PMID 9813028, PMID 19451396, PMID 21382969